Cytoplasmic ribosomal proteins
Organism: Anopheles gambiae. WikiPathways WP1239.
This pathway was inferred from Homo sapiens pathway WP477(r21684)] with a 67% conversion rate.
Classified as: ribosome biogenesis pathway

The contents of this pathway represents the ribosomal proteins involved in translation.

Interactions:
- RPS6KA6:RPS6KA2:RPS6KA1:AgaP_AGAP003040 (LOC1272910):RPS6KB2:AgaP_AGAP007333 (S6k) complex leads to RPS14:AgaP_AGAP005947 (RpS13):AgaP_AGAP005061 (RpS9):RPS4Y1:AgaP_AGAP000739 (RpS10b):FAU:AgaP_AGAP003532 (RpS3A):RPSA:AgaP_AGAP010592 (RpS7):RPS23:AgaP_AGAP012100 (RpS26):AgaP_AGAP001274 (RpS15):AgaP_AGAP004462 (RpS25):AgaP_AGAP007157 (RpS27):RPS15A:AgaP_AGAP001910 (RpS3):AgaP_AGAP011424 (RpS16):AgaP_AGAP003768 (RpS2):RPS8:AgaP_AGAP002919 (RpS6):AgaP_AGAP009431 (RpS21):AgaP_AGAP003412 (RpS28b):AgaP_AGAP001595 (RpS29):RPS12:AgaP_AGAP010375 (RpS18):RPS24:AgaP_AGAP010933 (RpS19a):AgaP_AGAP006871 (RpS4):AgaP_AGAP010591 (RpS20):AgaP_AGAP008329 (LOC1277655):RPS27A:AgaP_AGAP004887 (RpS17):AgaP_AGAP009998 (RpS11) complex

Also drawn, without a connecting line: AgaP_AGAP009324 (LOC1271236):AgaP_AGAP002306 (RpL4):AgaP_AGAP004919 (RpL15):AgaP_AGAP002754 (RpL35A):RPL7A:AgaP_AGAP011298 (RpL10Ab):AgaP_AGAP002122 (RpL32):AgaP_AGAP009920 (RpL37A):RPL21:AgaP_AGAP001459 (RpL17):RPL29:AgaP_AGAP005802 (RpL8):RPL7:AgaP_AGAP003556 (RpL3):AgaP_AGAP006037 (RpL23A):AgaP_AGAP010252 (RpL23):AgaP_AGAP011173 (RpL11):AgaP_AGAP010163 (RpL38):RPL18A:AgaP_AGAP004422 (RpL19):AgaP_AGAP001805 (RpL13):AgaP_AGAP001911 (RpL6):AgaP_AGAP005991 (RpL14):AgaP_AGAP005046 (LOC1274727):AgaP_AGAP010216 (RpL24):AgaP_AGAP001408 (RpL35):RPL36A:AgaP_AGAP000952 (LOC1270447):RPL36:AgaP_AGAP009031 (RpL5):AgaP_AGAP007580 (RpL18):AgaP_AGAP007927 (RpL40):RPL41:AgaP_AGAP011687 (RpL27):RPL9:AgaP_AGAP001139 (mRpL19):AgaP_AGAP005427 (RpL28):RPL31:AgaP_AGAP003816 (RpL30):RPL39:AgaP_AGAP002468 (RpL26):AgaP_AGAP003592 (RpLP0):RPL10:RPL12:AgaP_AGAP011706 (RpL27A):AgaP_AGAP007740 (RpLP1):RPL13A:RPL3L:AgaP_AGAP003025 (RpLP2) complex

Genes and proteins (76): LOC1271236, RpL4, RpL15, RpL35A, RpS13, RpL7A, RpS9, RpL10Ab, RpL32, RpL37A, RpS10b, RpL21, RpL17, RpL29, RpL8, RpL7, RpS3A, RpL3, RpS7, RpS23, RpL23A, RpL23, RpL11, RpL38, RpL18A, RpS26, RpS15, RpS25, RpL19, RpL13, RpL6, RpS27, RpL14, RpS3, LOC1274727, RpS16, RpS2, RpL24, RpL35, RpL36A, LOC1272910, LOC1270447, RpS8, RpS6, RpL36, RpL5, RpS21, RpL18, RpL40, RpL27, RpS28b, RpL9, mRpL19, RpS29, RpL28, RpS12, RpS18, RpS24, RpS19a, RpL31, RpL30, RpL39, RpL26, RpLP0, RpS4, RpL12, RpS20, LOC1277655, RpS27A, RpS17, RpL27A, RpLP1, RpL13A, RpLP2, RpS11, S6k

Diagram labels: Large (60S) Subunit; Small (40S) Subunit
Notes on components:
- AgaP_AGAP002306 (RpL4): also known as L1e. No E. coli homologue
- RPS4Y1: No E. coli homologue
- AgaP_AGAP002122 (RpL32): Also known as S22e.
- AgaP_AGAP000739 (RpS10b): No E. coli homologue
- FAU: No E. coli homologue
- AgaP_AGAP003532 (RpS3A): No E. coli homologue
- AgaP_AGAP010592 (RpS7): No E. coli homologue
- AgaP_AGAP012100 (RpS26): No E. coli homologue
- AgaP_AGAP004462 (RpS25): No E. coli homologue
- AgaP_AGAP007157 (RpS27): No E. coli homologue
- RPS8: No E. coli homologue
- AgaP_AGAP002919 (RpS6): No E. coli homologue
- AgaP_AGAP009431 (RpS21): No E. coli homologue
- AgaP_AGAP003412 (RpS28b): No E. coli homologue
- RPS12: No E. coli homologue
- RPS24: Also known as L33e. No E. coli homologue.
- AgaP_AGAP010933 (RpS19a): No E. coli homologue
- AgaP_AGAP003816 (RpL30): Also known as L25e.
- AgaP_AGAP006871 (RpS4): No E. coli homologue
- RPL12: Also known as L16e. E. coli L11.
- RPS27A: No E. coli homologue
- AgaP_AGAP004887 (RpS17): No E. coli homologue
- AgaP_AGAP007740 (RpLP1): E. coli L7/L12
- AgaP_AGAP003025 (RpLP2): E. coli L7/L12